EC 2.8.2.4: estrone sulfotransferase (BRENDA) (part 3 of 6)

Martin-Skilton, R.; Coughtrie, M.W.; Porte, C. Sulfotransferase activities towards xenobiotics and estradiol in two marine fish species (Mullus barbatus and Lepidorhombus boscii): characterization and inhibition by endocrine disrupters (2006), Aquat. Toxicol., 79, 24-30.
Organisms: Lepidorhombus boscii, Mullus barbatus
Natural substrates and products: 3'-phosphoadenylyl sulfate + 17-beta-estradiol -> adenosine 3',5'-bisphosphate + 17-beta-estradiol 3-sulfate [Mullus barbatus, Lepidorhombus boscii]
Inhibitors (-): 4-nonyl phenol (a common estrogenic marine pollutant) [Lepidorhombus boscii, Mullus barbatus]; no inhibition by tributyltin [Mullus barbatus]; tributyltin (a common androgenic marine pollutant) [Lepidorhombus boscii]; Triphenyltin (a common androgenic marine pollutant) [Lepidorhombus boscii, Mullus barbatus]
Names used: estrogen sulfotransferase [Lepidorhombus boscii]; phenol sulfotransferase [Mullus barbatus]

King, R.S.; Ghosh, A.A.; Wu, J. Inhibition of human phenol and estrogen sulfotransferase by certain non-steroidal anti-inflammatory agents (2006), Curr. Drug Metab., 7, 745-753.
Organisms: Homo sapiens
Protein: SULT1E1 (P49888)
Natural substrates and products: 3'-phosphoadenylyl sulfate + beta-estradiol -> adenosine 3',5'-bisphosphate + beta-estradiol 3-sulfate
Metals and ions: Mg2+
Inhibitors (-): Acetylsalicylate (binds near enough to the substrate site to prevent catalysis but not affect dissociation of the substrate-enzyme complex); Ibuprofen; indomethacin; meclofenamate (binds near enough to the substrate site to prevent catalysis but not affect dissociation of the substrate-enzyme complex); naproxen; nimesulide (binds near enough to the substrate site to prevent catalysis but not affect dissociation of the substrate-enzyme complex); piroxicam; salicylate; sulindac
IC50: 0.0065 mM for meclofenamate (pH 6.5, 37°C, versus beta-estradiol); 0.038 mM for sulindac (pH 6.5, 37°C, versus beta-estradiol); 0.14 mM for Ibuprofen (pH 6.5, 37°C, versus beta-estradiol); 0.19 mM for naproxen (pH 6.5, 37°C, versus beta-estradiol); 0.23 mM for nimesulide (pH 6.5, 37°C, versus beta-estradiol); 0.27 mM for piroxicam (pH 6.5, 37°C, versus beta-estradiol); 0.91 mM for salicylic acid (pH 6.5, 37°C, versus beta-estradiol); 1.5 mM for Acetylsalicylate (pH 6.5, 37°C, versus beta-estradiol); 9.4 mM for piroxicam (pH 6.5, 37°C, versus beta-estradiol)
Localisation: cytosol
Source tissue: liver
pH optimum: 6.5 (assay at)
Temperature optimum: 37 °C (assay at)
Storage: -70°C, liver cytosol, 50 mM Tris-HCl, pH 7.8, 0.25 M sucrose, 0.5 mM EDTA, 0.1 mM DTT, and 0.02 mM BHT, no loss of activity during storage
Cloning: functional overexpression of SULT1E1 in Escherichia coli strain XL-1 blue cytosol
Names used: estrogen sulfotransferase; SULT1E1

Kapoor, R.; Nimmagadda, D.; Sheng, J.J. Cellular localization studies on human estrogen sulfotransferase SULT1E1 in human embryonic kidney 293 cells (2007), Drug Metab. Dispos., 35, 17-20.
Organisms: Homo sapiens
Protein: SULT1E1 (P49888)
Natural substrates and products: SULT1E1 catalyzes the sulfation of endogenous estrogens as well as xenobiotic estrogen-like chemicals. This reaction increases the water solubility of the molecule, which may affect its cellular distribution and biological activity, and alter estrogen signaling to the estrogen receptor in human estrogen receptor-positive cells; cytosolic sulfotransferase SULT1E1 catalyzes the sulfation of endogenous estrogens as well as xenobiotic estrogen-like chemicals
Localisation: cytosol
Cloning: expression of GFP-tagged SULT1E1 in HEK-293 cell cytoplasm, subcellular localization study, RT-PCR expression analysis, overview; expression of GFP-tagged SULT1E1 in HEK-293 cells, localization in the cytoplasm
Names used: estrogen sulfotransferase; SULT1E1

Ung, D.; Nagar, S. Variable sulfation of dietary polyphenols by recombinant human sulfotransferase (SULT) 1A1 genetic variants and SULT1E1 (2007), Drug Metab. Dispos., 35, 740-746.
Organisms: Homo sapiens
Protein: SULT1E1 (P49888) (SULT1E1 (P49888): SULT1E1)
Natural substrates and products: SULT1E1 has a major role in estrogen conjugation. Important role for SULT isozymes and their pharmacogenetics in polyphenol disposition
Substrates and products: 3'-phosphoadenylyl sulfate + apigenin -> adenosine 3',5'-bisphosphate + ?; 3'-phosphoadenylyl sulfate + chrysin -> adenosine 3',5'-bisphosphate + ?; 3'-phosphoadenylyl sulfate + epicatechin -> adenosine 3',5'-bisphosphate + ?; 3'-phosphoadenylyl sulfate + quercetin -> adenosine 3',5'-bisphosphate + ?; 3'-phosphoadenylyl sulfate + resveratrol -> adenosine 3',5'-bisphosphate + ?
KM: kinetics; kinetics of SULT1E1, overview; 0.002 mM for quercetin (pH 6.5, 37°C, recombinant SULT1E1); 0.002 mM for quercetin (pH 6.5, 37°C, SULT1E1); 0.0045 mM for chrysin (pH 6.5, 37°C, recombinant SULT1E1); 0.0045 mM for chrysin (pH 6.5, 37°C, SULT1E1); 0.0053 mM for apigenin (pH 6.5, 37°C, recombinant SULT1E1); 0.0053 mM for apigenin (pH 6.5, 37°C, SULT1E1); 0.0069 mM for resveratrol (pH 6.5, 37°C, recombinant SULT1E1); 0.0069 mM for resveratrol (pH 6.5, 37°C, SULT1E1); 0.962 mM for epicatechin (pH 6.5, 37°C, recombinant SULT1E1); 0.962 mM for epicatechin (pH 6.5, 37°C, SULT1E1)
Localisation: cytosol
Variants: proliferative response of MCF-7 cells stably expressing SULT1E1 to polyphenols, overview; MCF-7 cells stably expressing SULT1E1 show altered cellular proliferation upon treatment with chrysin, quercetin, or resveratrol, thus suggesting inactivation of these compounds by SULT1E1
pH optimum: 6.5 (assay at)
Temperature optimum: 37 °C (assay at)
Cloning: stable expression of SULT1E1 in MCF-7 cells, expression of His-tagged SULT1E1 using a baculoviral-Spodoptera frugiperda Sf9 cell system
Names used: SULT1E1

Furimsky, A.M.; Green, C.E.; Hunt Sharp, L.E.; Catz, P.; Adjei, A.A.; Parman, T.; Kapetanovic, I.M.; Weinshilboum, R.M.; Iyer, L.V. Effect of resveratrol on 17{beta}-estradiol sulfation by human hepatic and jejunal S9 and recombinant SULT1E1 (2008), Drug Metab. Dispos., 36, 129-136.
Organisms: Homo sapiens
Protein: female and male
Natural substrates and products: 3'-phosphoadenylyl sulfate + estradiol -> adenosine 3',5'-bisphosphate + estradiol 3-sulfate; phytoestrogens can potentially alter the homeostasis of estrogen levels
Substrates and products: 3'-phopshoadenylyl sulfate + resveratrol -> adenosine 3',5'-bisphosphate + resveratrol 3-O-sulfate + resveratrol 4'-O-sulfate + resveratrol 3,4'-O-disulfate (i.e. 3,5,4'-trihydroxystilbene, a phytoestrogen with mixed estrogen agonist/antagonist properties developed as a chemopreventive agent, interaction of resveratrol with 17beta-estradiol, overview; product: three different sulfate products, product identification by NMR, overview); 3'-phosphoadenylyl sulfate + estradiol -> adenosine 3',5'-bisphosphate + estradiol 3-sulfate (isozyme SULT1E1 is specific for estradiol sulfonation, interaction of resveratrol with 17beta-estradiol, overview); 3'-phosphoadenylyl sulfate + ethinyl estradiol -> adenosine 3',5'-bisphosphate + ethinyl estradiol 3-sulfate (a synthetic oral contraceptive, low activity); the reaction is also performed by the phenol sulfotranferase, EC 2.8.2.1, but with lower activity
Inhibitors (-): no effect by 0.1-1.0% v/v ethanol; resveratrol (inhibits estradiol sulfonation, phytoestrogen with mixed estrogen agonist/antagonist properties developed as a chemopreventive agent, interaction of resveratrol with 17beta-estradiol)
Ki: 0.0006 mM for resveratrol (pH 7.4, jejunum extract, inhibition of estradiol sulfonation); 0.0011 mM for resveratrol (pH 7.4, liver extract, inhibition of estradiol sulfonation); 0.0023 mM for resveratrol (pH 7.4, recombinant SULT1E1, inhibition of estradiol sulfonation)
KM: 0.000007 mM for ethinyl estradiol (pH 7.4, SULT1E1)
Specific activity: 0.0000000049 µmol/min/mg (recombinant SULT1E1)
Source tissue: commercial preparation (recombinant SULT1E1 expressed in insect Sf9 cells); intestine; jejunum (S9 fractions); liver (S9 fractions); analysis of tissue specific expression of the enzyme, overview
pH optimum: 7.4 (assay at)
Names used: EST; estrogen sulfotransferase; SULT1E1

Hoff, R.H.; Czyryca, P.G.; Sun, M.; Leyh, T.S.; Hengge, A.C. Transition state of the sulfuryl transfer reaction of estrogen sulfotransferase (2006), J. Biol. Chem., 281, 30645-30649.
Organisms: Homo sapiens
Reaction and mechanism: 3'-phosphoadenylyl sulfate + estrone = adenosine 3',5'-bisphosphate + estrone 3-sulfate (a reaction transition state with substantial S-O bond fission and partial charge neutralization of the leaving group)
Substrates and products: 3'-phosphoadenylyl sulfate + 4-nitrophenol <=> adenosine 3',5'-bisphosphate + 4-nitrophenyl sulfate (reaction of phenol sulfonyltransferase, EC 2.8.2.1, determination of reaction equilibrium in the forward direction at 70% of conversion of 4-nitrophenol); 3'-phosphoadenylyl sulfate + estrone <=> adenosine 3',5'-bisphosphate + estrone 3-sulfate
Metals and ions: Mg2+ (activates)
KM: transition state and kinetic isotope effects, detailed overview; 0.15 mM for 4-nitrophenol (pH 6.1, 25°C)
kcat: 0.52 s-1 for 4-nitrophenol (pH 6.1, 25°C)
pH optimum: 6.1
Temperature optimum: 25 °C (assay at)
Names used: EST; estrogen sulfotransferase

Hudelist, G.; Wuelfing, P.; Kersting, C.; Burger, H.; Mattsson, B.; Czerwenka, K.; Kubista, E.; Gschwantler-Kaulich, D.; Fink-Retter, A.; Singer, C.F. Expression of aromatase and estrogen sulfotransferase in preinvasive and invasive breast cancer (2008), J. Cancer Res. Clin. Oncol., 134, 67-73.
Organisms: Homo sapiens
Natural substrates and products: 3'-phosphoadenylyl sulfate + estradiol -> adenosine 3',5'-bisphosphate + estradiol 3-sulfate (EST expression and regulation in invasive breast cancer and ductal carcinoma in situ, overview); local regulation of estradiol and EST in ductal carcinoma, DCIS, correlation between aromatase and EST expression and grade of malignancy in ductal carcinoma, overview
Substrates and products: 3'-phosphoadenylyl sulfate + estradiol -> adenosine 3',5'-bisphosphate + estradiol 3-sulfate
Source tissue: breast; breast cancer cell (preinvasive and invasive cancer cells); breast cancer cell (invasive, postmenopausal women); breast invasive ductal carcinoma cell; epithelial cell; epithelium; expression analysis of the enzyme in healthy and preinvasive and invasive tumor breast tissue, no stromal expression
Cloning: EST expression and regulation in invasive breast cancer and ductal carcinoma in situ, overview; expression analysis of the enzyme in healthy and preinvasive and invasive tumor breast tissue
Names used: EST; estrogen sulfotransferase

Li, L.; Falany, C.N. Elevated hepatic SULT1E1 activity in mouse models of cystic fibrosis alters the regulation of estrogen responsive proteins (2007), J. Cyst. Fibros., 6, 23-30.
Organisms: Homo sapiens, Mus musculus
Protein: wild-type, CFTR-DELTAF508 mutant, and CFTR-KO mice [Mus musculus]
Natural substrates and products: knockout of the cystic fibrosis transmembrane conductance regulator, CFTR, leads to increased SULT1E1 expression, estrogen levels play a role in development of cystic fibrosis [Mus musculus, Homo sapiens]
Activators (+): knockout of the cystic fibrosis transmembrane conductance regulator, CFTR, leads to increased SULT1E1 expression [Mus musculus, Homo sapiens]
Localisation: cytosol [Mus musculus, Homo sapiens]
Source tissue: cholangiocyte (specific expression of SULT1E1) [Mus musculus, Homo sapiens]; hepatocyte (specific expression of SULT1E1) [Mus musculus, Homo sapiens]; liver [Homo sapiens]; liver (knockout of the cystic fibrosis transmembrane conductance regulator, CFTR, leads to increased SULT1E1 expression) [Mus musculus]
Cloning: SULT1E1 expression analysis [Homo sapiens]; SULT1E1 expression analysis in wild-type, CFTR-DELTAF508 mutant, and CFTR-KO mice [Mus musculus]
Names used: estrogen sulfotransferase [Mus musculus, Homo sapiens]; SULT1E1 [Mus musculus, Homo sapiens]

Allali-Hassani, A.; Pan, P.W.; Dombrovski, L.; Najmanovich, R.; Tempel, W.; Dong, A.; Loppnau, P.; Martin, F.; Thonton, J.; Edwards, A.M.; Bochkarev, A.; Plotnikov, A.N.; Vedadi, M.; Arrowsmith, C.H. Structural and chemical profiling of the human cytosolic sulfotransferases (2007), PLoS Biol., 5, 1063-1078.
Organisms: Homo sapiens
Protein: SULT1E1 (P49888)
Reaction and mechanism: 3'-phosphoadenylyl sulfate + estrone = adenosine 3',5'-bisphosphate + estrone 3-sulfate (random bi-bi mechanism catalytic mechanism of SULTs, many family members have distinct, but overlapping substrate specificities, the enzymes have a sequential catalytic mechanism that is susceptible to substrate inhibition)
Natural substrates and products: SULTs play a role in the metabolism of regulatory hormones, drugs, and carcinogens, they catalyze the sulfonation of simple phenols, estradiol, and thyroid hormones, as well as environmental xenobiotics and drugs, overview
Substrates and products: role for 3'-phosphoadenylyl sulfate in priming the conformation of substrate binding loops, overview, substrate specificity and binding structure of SULT1E1, overview
Inhibitors (-): 3,5-dibromo-4-hydroxy-benzoic acid (6-chloro-4-oxo-4H-chromen-3-ylmethylene)-hydrazide (DBHM); 3,5-dibromo-4-hydroxybenzoic acid (6,8-dichloro-4-oxo-4H-chromen-3-ylmethylene) hydrazide (DBHD); adenosine 5'-(beta,gamma-imido) triphosphate (i.e. AMP-PNP, a non-hydrolysable ATP analogue); pyridoxal 5'-phosphate (a competitive inhibitor for sulfotransferases); quercetin (a potent inhibitor of SULT1E1)
Localisation: cytosol
Subunits: detailed structural analysis and comparison of SULT family enzymes, comparison of substrate binding structures, overview, chemical library preparation and ligand binding screens
pH optimum: 7.5 (assay at)
Temperature optimum: 37 °C (assay at)
Names used: cytosolic sulfotransferase; SULT; SULT1E1

Nakamura, Y.; Suzuki, T.; Fukuda, T.; Ito, A.; Endo, M.; Moriya, T.; Arai, Y.; Sasano, H. Steroid sulfatase and estrogen sulfotransferase in human prostate cancer (2006), Prostate, 66, 1005-1012.
Organisms: Homo sapiens
Natural substrates and products: 3'-phosphoadenylyl sulfate + estradiol -> adenosine 3',5'-bisphosphate + estradiol 3-sulfate; 3'-phosphoadenylyl sulfate + estrone -> adenosine 3',5'-bisphosphate + estrone 3-sulfate; local production of estrogens in human peripheral tissues and/or breast carcinoma, overview
Source tissue: breast cancer cell; DU-145 cell; LNCaP cell; PC-3 cell; prostate cancer cell (expression analysis of EST by real-time RT-PCR)
Cloning: expression analysis of EST by real-time RT-PCR in prostate cancer cell lines, overview
Names used: EST; estrogen sulfotransferase

Wang, M.; Ebmeier, C.C.; Olin, J.R.; Anderson, R.J. Sulfation of tibolone metabolites by human postmenopausal liver and small intestinal sulfotransferases (SULTs) (2006), Steroids, 71, 343-351.
Organisms: Homo sapiens
Protein: SULT1E1 (P49888) (SULT1E1)
Natural substrates and products: 3'-phosphoadenylyl sulfate + 3alpha-hydroxytibolone -> adenosine 3',5'-bisphosphate + ? (sulfation inactivates the hydroxylated metabolite of tibolone, a synthetic steroid used for the treatment for climacteric symptoms and postmenopausal osteoporosis); 3'-phosphoadenylyl sulfate + 3beta-hydroxytibolone -> adenosine 3',5'-bisphosphate + ? (sulfation inactivates the hydroxylated metabolite of tibolone, a synthetic steroid used for the treatment for climacteric symptoms and postmenopausal osteoporosis); 3'-phosphoadenylyl sulfate + estrone -> adenosine 3',5'-bisphosphate + estrone 3-sulfate
Substrates and products: 3'-phosphoadenylyl sulfate + 3alpha-hydroxytibolone -> adenosine 3',5'-bisphosphate + ?; 3'-phosphoadenylyl sulfate + 3beta-hydroxytibolone -> adenosine 3',5'-bisphosphate + ?
Metals and ions: Mg2+ (activates); NaCl (activates)
Inhibitors (-): 2,6-Dichloro-4-nitrophenol (DCNP)
KM: kinetics; 0.00018 mM for 3alpha-tibolone (pH 6.5, 37°C, recombinant SULT1E1); 0.00048 mM for 3beta-tibolone (pH 6.5, 37°C, recombinant SULT1E1)
Source tissue: liver (postmenopausal, SULT1E1); small intestine (postmenopausal, SULT1E1)
pH optimum: 6.5 (assay at)
Temperature optimum: 37 °C (assay at)
Names used: SULT1E1

Prusakiewicz, J.J.; Harville, H.M.; Zhang, Y.; Ackermann, C.; Voorman, R.L. Parabens inhibit human skin estrogen sulfotransferase activity: possible link to paraben estrogenic effects (2007), Toxicology, 232, 248-256.
Organisms: Homo sapiens
Natural substrates and products: 3'-phosphoadenylyl sulfate + dehydroepiandrosterone -> adenosine 3',5'-bisphosphate + dehydroepiandrosterone 3-sulfate; 3'-phosphoadenylyl sulfate + dehydroepiandrosterone -> adenosine 3',5'-bisphosphate + ?; 3'-phosphoadenylyl sulfate + estradiol -> adenosine 3',5'-bisphosphate + estradiol 3-sulfate; 3'-phosphoadenylyl sulfate + estradiol -> adenosine 3',5'-bisphosphate + estradiol sulfate; 3'-phosphoadenylyl sulfate + estrone -> adenosine 3',5'-bisphosphate + estrone 3-sulfate; chronic topical application of parabens may lead to prolonged estrogenic effects in skin as a result of inhibition of estrogen sulfotransferase activity, overview. The skin anti-aging benefits of many topical cosmetics and pharmaceuticals could be derived, in part, from the estrogenicity of parabens
Inhibitors (-): 4-hydroxybenzoate esters (i.e.parabens, structure-activity relationship, overview); 4-hydroxybenzoic acid; butylparaben (50% inhibition at 0.021 mM, complete inhibition at 1 mM; strong inhibition, which is threefold higher in vivo than in vitro); diclofenac; ethylparaben (50% inhibition at 0.080 mM); Mefenamic acid; methylparaben (50% inhibition at 0.330 mM); no inhibition by hydroxybenzoic acid, while butylparaben blocks the skin cytosol sulfation of estradiol and estrone, but not the androgen dehydroepiandrosterone. Structure-activity-relationship of parabens as inhibitors of estrogen sulfation, potency of SULT inhibition increases as the paraben ester chain length increases, overview; propylparaben (50% inhibition at 0.030 mM); salicylic acid
IC50: 0.012 mM for butylparaben (pH 7.4, 37°C, inhibition of estradiol sulfation, NHEK cells); 0.021 mM for butylparaben (pH 7.4, 37°C, inhibition of estradiol sulfation, liver cytosol); 0.037 mM for butylparaben; 0.037 mM for butylparaben (pH 7.4, 37°C, inhibition of estradiol sulfation, skin cytosol); 0.062 mM for butylparaben (pH 7.4, 37°C, inhibition of estrone sulfation, skin cytosol)
Specific activity: 0.00000000005 µmol/min/mg (NHEK cell enzyme, cytosol, substrate beta-estradiol); 0.0000000001 µmol/min/mg (skin enzyme, cytosol, substrate estrone); 0.0000000008 µmol/min/mg (skin enzyme, cytosol, substrate dehydroepiandrosterone); 0.0000000011 µmol/min/mg (skin enzyme, cytosol, substrate beta-estradiol); 0.0000000185 µmol/min/mg (liver enzyme, cytosol, substrate beta-estradiol)
Localisation: cytosol
Source tissue: epidermis; keratinocyte (epidermal); liver; NHEK cell; skin
pH optimum: 7.4 (assay at)
Temperature optimum: 37 °C (assay at)
Names used: estrogen sulfotransferase; SULT

Maiti, S.; Zhang, J.; Chen, G. Redox regulation of human estrogen sulfotransferase (hSULT1E1) (2007), Biochem. Pharmacol., 73, 1474-1481.
Organisms: Homo sapiens
Natural substrates and products: 3'-phosphoadenylyl sulfate + 17beta-estradiol -> adenosine 3',5'-bisphosphate + 17beta-estradiol 3-sulfate (hSULT1E1 catalyzes the sulfation of estrogens and regulates estrogen bioactivities); 3'-phosphoadenylyl sulfate + estrone -> adenosine 3',5'-bisphosphate + estrone 3-sulfate (hSULT1E1 catalyzes the sulfation of estrogens and regulates estrogen bioactivities); the redox regulation of hSULT1E1 may interrupt the regulation and function of estrogens under various physiological and pathological conditions
Substrates and products: 3'-phosphoadenylyl sulfate + 17beta-estradiol -> adenosine 3',5'-bisphosphate + 17beta-estradiol 3-sulfate (the active site of hSULT1E1 contains Cys residues. Cys83 is critical for the redox regulation of hSULT1E1); 3'-phosphoadenylyl sulfate + estrone -> adenosine 3',5'-bisphosphate + estrone 3-sulfate (the active site of hSULT1E1 contains Cys residues. Cys83 is critical for the redox regulation of hSULT1E1)
Activators (+): N-acetylcysteine (a GSH inducer, increases SULT1E1 activity, but fails to affect the enzyme amount in Hep-G2 cells)
Inhibitors (-): buthionine sulfoxamine (a GSH depletor, decreases SULT1E1 activity, but fails to affect the enzyme amount in Hep-G2 cells); GSSG (oxidized glutathione, inactivation and kinetics, adenosine 3'-phosphate 5'-phosphosulfate protects)
Ki: inactivation kinetics with oxidized glutathione
Localisation: cytosol
Source tissue: Hep-G2 cell; hepatocyte; liver
pH optimum: 6.2 (assay at)
Temperature optimum: 37 °C (assay at)
Names used: estrogen sulfotransferase; SULT1E1

Hui, Y.; Yasuda, S.; Liu, M.Y.; Wu, Y.Y.; Liu, M.C. On the sulfation and methylation of catecholestrogens in human mammary epithelial cells and breast cancer cells (2008), Biol. Pharm. Bull., 31, 769-773.
Organisms: Homo sapiens
Natural substrates and products: 3'-phosphoadenylyl sulfate + 17beta-estradiol -> adenosine 3',5'-bisphosphate + 17beta-estradiol sulfate; 3'-phosphoadenylyl sulfate + estrone -> adenosine 3',5'-bisphosphate + estrone 3-sulfate; concerted action of catechol-O-methyltransferase and the cytosolic sulfotransferase, SULT, enzyme(s) in the metabolism of catecholestrogens with production of sulfated 2-methoxy-estrone or sulfated 2- or 4-methoxy-estradiol, overview
Substrates and products: differential sulfating activities of the human SULTs toward catecholestrogens and nethoxyestrogens, overview
Specific activity: 0.012 µmol/min/mg (purified recombinant SULT1E1 with substrate estrone); 0.0455 µmol/min/mg (purified recombinant SULT1E1 with substrate 17beta-estradiol)
Localisation: cytosol
Source tissue: breast cancer cell; mammary epithelial cell; MCF-10A cell; MCF-7 cell
pH optimum: 7 (assay at)
Temperature optimum: 37 °C (assay at)
Cloning: SULT1E1 expression in a prokaryotic expression system
Purification: recombinant SULT1E1
Names used: SULT1E1

Svoboda, M.; Sellner, F.; Ekmekcioglu, C.; Klimpfinger, M.; Jaeger, W.; Thalhammer, T. Expression of estrogen-metabolizing enzymes and estrogen receptors in cholelithiasis gallbladder (2008), Biomed. Pharmacother., 62, 690-696.
Organisms: Homo sapiens
Natural substrates and products: estrogen exposure is a risk factor for gallstone disease, cholelithiasis, which often leads to chronic inflammation, cholecystitis. SULT1E1 is a key enzymes involved in the inactivation of estrogens. Estrogen concentrations in human gallbladder are regulated by a network of activating STS and inactivating SULT1E1, and estrogen receptors alpha and beta, localization in tissue, overview
Activators (+): SULT1E1 expression is 3-4fold increased in inflamed gallbladder epithelium along with an increased in estrogen receptors, overview
Localisation: cytosol
Source tissue: breast; gall bladder epithelium (from from 14 patients operated for symptomatic cholelithiais)
Cloning: expression analysis of SULT1E1 in gallbladder tissue
Names used: estrogen sulfotransferase; SULT1E1 belongs tot he superfamily of cytosolic SULTs; SULT1E1

Hirata, H.; Hinoda, Y.; Okayama, N.; Suehiro, Y.; Kawamoto, K.; Kikuno, N.; Rabban, J.T.; Chen, L.M.; Dahiya, R. CYP1A1, SULT1A1, and SULT1E1 polymorphisms are risk factors for endometrial cancer susceptibility (2008), Cancer, 112, 1964-1973.
Organisms: Homo sapiens
Natural substrates and products: 3'-phosphoadenylyl sulfate + 17beta-estradiol -> adenosine 3',5'-bisphosphate + 17beta-estradiol 3-sulfate; 3'-phosphoadenylyl sulfate + 2-methyl-17beta-estradiol -> adenosine 3',5'-bisphosphate + 2-methyl-17beta-estradiol 3-sulfate; 3'-phosphoadenylyl sulfate + estrone -> adenosine 3',5'-bisphosphate + estrone 3-sulfate; SULT1E1 catalyzes the sulfate conjugation of estrone, estradiol, catecholestrogens, and 2-methyl-estradiol. SULT1E1 polymorphisms, together with other SULT enzyme polymorphisms, are risk factors for endometrial cancer susceptibility
Source tissue: uterine endometrium
Variants: SULT1E1 polymorphisms are risk factors for endometrial cancer susceptibility, genotyping and phenotyping, overview
Cloning: SULT1E1 expression analysis
Names used: SULT1E1

Gong, H.; Jarzynka, M.J.; Cole, T.J.; Lee, J.H.; Wada, T.; Zhang, B.; Gao, J.; Song, W.C.; DeFranco, D.B.; Cheng, S.Y.; Xie, W. Glucocorticoids antagonize estrogens by glucocorticoid receptor-mediated activation of estrogen sulfotransferase (2008), Cancer Res., 68, 7386-7393.
Organisms: Homo sapiens, Mus musculus
Protein: three-week-old virgin female mice [Mus musculus]
Natural substrates and products: SULT1E1 or EST is an enzyme important for the metabolic deactivation of estrogens, because sulfonated estrogens fail to activate the estrogen receptor. Ectopic expression of SULT1E1 in MCF-7 cells suppresses the estrogen response. Dexamethasone inhibits mouse uterine estrogen responses in a Sult1E1/EST-dependent manner. SULT1E1 is a transcriptional target of the glucocorticoid receptor, molecular mechanism, overview [Mus musculus]; SULT1E1 or EST is an enzyme important for the metabolic deactivation of estrogens, because sulfonated estrogens fail to activate the estrogen receptor. ectopic expression of SULT1E1 in MCF-7 cells suppresses the estrogen response. SULT1E1 is a transcriptional target of the glucocorticoid receptor, molecular mechanism, overview [Homo sapiens]
Activators (+): activation of the glucocorticoid receptor by dexamethasone induces the expression and activity of estrogen sulfotransferase SULT1E1 [Homo sapiens]; activation of the glucocorticoid receptor by dexamethasone induces the expression and activity of estrogen sulfotransferase SULT1E1, which is suppressed by the coadministration of RU486, a glucocorticoid receptor antagonist. The pregnane X receptor PXR agonist PCN fails to increase Sult1E1 mRNA level in wild-type mice [Mus musculus]
Localisation: cytosol [Mus musculus, Homo sapiens]
Source tissue: breast [Mus musculus, Homo sapiens]; breast cancer cell [Mus musculus, Homo sapiens]; hepatocyte (primary culture) [Mus musculus, Homo sapiens]; liver [Mus musculus, Homo sapiens]; MCF-7 cell [Homo sapiens]
Variants: ectopic expression of SULT1E1 in MCF-7 cells suppresses the estrogen response [Mus musculus, Homo sapiens]
Application: pharmacology (reactivation of endogenous SULT1E1 gene expression may represent a novel therapeutic strategy to inhibit estrogen-dependent growth of breast cancer cells) [Mus musculus, Homo sapiens]
Names used: EST [Mus musculus, Homo sapiens]; estrogen sulfotransferase [Mus musculus, Homo sapiens]; SULT1E1 [Mus musculus, Homo sapiens]

Sato, R.; Suzuki, T.; Katayose, Y.; Miura, K.; Shiiba, K.; Tateno, H.; Miki, Y.; Akahira, J.; Kamogawa, Y.; Nagasaki, S.; Yamamoto, K.; Ii, T.; Egawa, S.; Evans, D.B.; Unno, M.; Sasano, H. Steroid sulfatase and estrogen sulfotransferase in colon carcinoma: regulators of intratumoral estrogen concentrations and potent prognostic factors (2009), Cancer Res., 69, 914-922.
Organisms: Homo sapiens
Source tissue: colonic adenocarcinoma cell
Application: medicine (the steroid sulfatase/estrogen sulfotransferase status of carcinoma tissue determines intratumoral estrogen levels and can be a significant prognostic factor in colon carcinoma)
Names used: EST

Kapoor, R.; Sheng, J.J. Transfection of human prostate cancer CA-HPV-10 cells with cytosolic sulfotransferase SULT1E1 affects estrogen signaling and gene transcription (2008), Drug Metab. Dispos., 36, 316-321.
Organisms: Homo sapiens
Natural substrates and products: 3'-phosphoadenylyl sulfate + 17beta-estradiol -> adenosine 3',5'-bisphosphate + 17beta-estradiol 3-sulfate; SULT1E1 plays a regulatory role in estrogen signaling activities in human reproductive cells, including the prostate cells. SULT1E1 may function as a transcriptional mediator in transfected human prostate cancer CA-HPV-10 cells, molecular mechanism, overview
Localisation: cytosol
Source tissue: CA-HPV-10 cell; prostate cancer cell
Variants: SULT1E1 transfection in CA-HPV-10 cells leads to decreased mRNA expression levels of TFRC, a cell membrane transferrin receptor gene, and increased TMEPAI mRNA levels, a gene encoding a steroid-dependent mRNA product. The estrogen-induced estrogen response element activation in CA-HPV-10 cells is repressed by SULT1E1 expression
Cloning: expression of SULT1E1 in prostate cancer CAHPV-10 cells leading to changes in the transcriptional expression of selected signal transduction-related genes, real-time RT-PCR expression analysis, overview
Names used: sulfotransferase; SULT1E1

Cohen, S.; Laitman, Y.; Kaufman, B.; Milgrom, R.; Nir, U.; Friedman, E. SULT1E1 and ID2 genes as candidates for inherited predisposition to breast and ovarian cancer in Jewish women (2008), Fam. Cancer, 8, 135-144.
Organisms: Homo sapiens
Natural substrates and products: SULT1E1 and ID2 genes are candidates for inherited predisposition to breast and ovarian cancer in Jewish women
Variants: H224Q (naturally ocuring mutation in SULT1E1, genotyping in Jewish women of the Ashkenazi ethnic origin); SULT1E1 and ID2 genes are candidates for inherited predisposition to breast and ovarian cancer in Jewish women, phenoytpes, overview
Cloning: SULT1E1, DNA and mino acid sequence determination and analysis, genotyping
Names used: SULT1E1

Gershon, E.; Hourvitz, A.; Reikhav, S.; Maman, E.; Dekel, N. Low expression of COX-2, reduced cumulus expansion, and impaired ovulation in SULT1E1-deficient mice (2007), FASEB J., 21, 1893-1901.
Organisms: Mus musculus, Rattus norvegicus
Protein: female C57BL/6 mice [Mus musculus]; female Wistar rats [Rattus norvegicus]
Natural substrates and products: 3'-phosphoadenylyl sulfate + 17beta-estradiol -> adenosine 3',5'-bisphosphate + 17beta-estradiol 3-sulfate [Mus musculus, Rattus norvegicus]; 3'-phosphoadenylyl sulfate + estrone -> adenosine 3',5'-bisphosphate + estrone 3-sulfate [Mus musculus, Rattus norvegicus]
Localisation: cytosol [Mus musculus, Rattus norvegicus]
Source tissue: determination of SULT1E1 expression during the estrous cycle, ovaries from sexually mature, cycling female Wistar rats, no expression in ovarial theca cells and oocytes, overview [Rattus norvegicus]; ovary [Mus musculus]; ovary (EST is expressed in the granulosa and cumulus cells of the large antral follicles and is absent in both the theca cells and oocytes) [Rattus norvegicus]; placenta [Mus musculus, Rattus norvegicus]; vagina [Rattus norvegicus]
Variants: low expression of COX-2, reduced cumulus expansion, placental dysfunction, impaired ovulation, and reduced fertility in SULT1E1-deficient female mice, phenotype, overview [Mus musculus, Rattus norvegicus]
Cloning: SULT1E1, tissue-specific expression analysis [Mus musculus, Rattus norvegicus]
Names used: estrogen sulfotransferase [Mus musculus, Rattus norvegicus]; SULT1E1 [Mus musculus, Rattus norvegicus]

Gonzalez, A.; Cos, S.; Martinez-Campa, C.; Alonso-Gonzalez, C.; Sanchez-Mateos, S.; Mediavilla, M.D.; Sanchez-Barcelo, E.J. Selective estrogen enzyme modulator actions of melatonin in human breast cancer cells (2008), J. Pineal Res., 45, 86-92.
Organisms: Homo sapiens
Natural substrates and products: 3'-phosphoadenylyl sulfate + estradiol -> adenosine 3',5'-bisphosphate + estradiol sulfate; the enzyme responsible for the formation of the biologically inactive estrogen sulfates
Metals and ions: Mg2+
Activators (+): Melatonin (the level of EST mRNA steady-state of cells treated with melatonin is three times higher than that in control cells)
Source tissue: breast cancer cell; MCF-7 cell
pH optimum: 7.4 (assay at)
Cloning: EST expression analysis in presence and absence of melatonin
Names used: EST; estrogen sulfotransferase

Sanchez-Archidona, A.R.; Jimenez, M.A.; Perez-Alenza, D.; Silvan, G.; Illera, J.C.; Pena, L.; Dunner, S. Steroid pathway and oestrone sulphate production in canine inflammatory mammary carcinoma (2007), J. Steroid Biochem. Mol. Biol., 104, 93-99.
Organisms: Canis lupus familiaris
Natural substrates and products: estrogen levels in healthy canine mammary gland and in canine inflammatory mammary carcinoma in relation to expression levels of enzymes involved in the estrogen metabolism, overview
Localisation: cytosol
Source tissue: mammary carcinoma cell; mammary gland (neoplastic)
Cloning: EST expression analysis using RT-PCR